MNXR191247: indanol dehydrogenase

Reaction: NADH (MNXM10) + indan-1-one (MNXM1480) + H(+) (MNXM1) = (S)-indan-1-ol (MNXM164010) + NAD(+) (MNXM8)
Mass and charge balanced.
Compounds:
- NADH (MNXM10; chebi:57945), C21H27N7O14P2, charge -2, SMILES NC(=O)C1=CN([C@@H]2O[C@H](COP(=O)([O-])OP(=O)([O-])OC[C@H]3O[C@@H](N4C=NC5=C4N=CN=C5N)[C@H](O)[C@@H]3O)[C@@H](O)[C@H]2O)C=CC1
- indan-1-one (MNXM1480; chebi:17404), C9H8O, charge 0, SMILES O=C1CCC2=CC=CC=C12
- H(+) (MNXM1; mnx:PROTON), H, charge 1, SMILES [H+]
- (S)-indan-1-ol (MNXM164010; chebi:156384), C9H10O, charge 0, SMILES O[C@H]1CCC2=CC=CC=C21
- NAD(+) (MNXM8; chebi:57540), C21H26N7O14P2, charge -1, SMILES NC(=O)C1=CC=C[N+]([C@@H]2O[C@H](COP(=O)([O-])OP(=O)([O-])OC[C@H]3O[C@@H](N4C=NC5=C4N=CN=C5N)[C@H](O)[C@@H]3O)[C@@H](O)[C@H]2O)=C1
EC numbers: 1.1.1.112 (indanol dehydrogenase); 1.1.1.184 (carbonyl reductase (NADPH)); 1.1.1.51 (3(or 17)beta-hydroxysteroid dehydrogenase)

The same reaction in each source database:
- Rhea 16317: (S)-indan-1-ol + NAD(+) = indan-1-one + NADH + H(+)
- SABIO-RK 7994: NAD+ + (S)-Indan-1-ol = NADH + H+ + Indanone
